MNXR167676: reaction in the MetaNetX namespace

Reaction: a 3-acyl-sn-glycerol (MNXM101806) + a 1,2-diacyl-sn-glycero-3-phosphocholine (MNXM1364390) = a 1-acyl-sn-glycero-3-phosphocholine (MNXM1108002) + a 1,3-diacyl-sn-glycerol (MNXM145554)
Not balanced or not checked.
Compounds:
- a 3-acyl-sn-glycerol (MNXM101806; chebi:64760), C4H7O4*, charge 0, SMILES [*]C(=O)OC[C@H](O)CO
- a 1,2-diacyl-sn-glycero-3-phosphocholine (MNXM1364390; chebi:57643), C10H18NO8P*2, charge 0, SMILES [*]C(=O)OC[C@H](COP(=O)([O-])OCC[N+](C)(C)C)OC([*])=O
- a 1-acyl-sn-glycero-3-phosphocholine (MNXM1108002; chebi:58168), C9H19NO7P*, charge 0, SMILES [*]C(=O)OC[C@@H](O)COP(=O)([O-])OCC[N+](C)(C)C
- a 1,3-diacyl-sn-glycerol (MNXM145554; chebi:77272), C5H6O5*2, charge 0, SMILES [*]C(=O)OCC(O)COC([*])=O

The same reaction in each source database:
- Rhea 39659: a 3-acyl-sn-glycerol + a 1,2-diacyl-sn-glycero-3-phosphocholine = a 1,3-diacyl-sn-glycerol + a 1-acyl-sn-glycero-3-phosphocholine
